Pathway figure: Synthetic Pdh bypass to increase the acetyl-CoA yield from sugar
Paper: Metabolic Engineering Design Strategies for Increasing Acetyl-CoA Flux. Jason T. Ku, et al. Metabolites. 2020 Apr;10(4):166. PMC7240943, F6

Caption: Synthetic Pdh bypass to increase the acetyl-CoA yield from sugar. The purple arrows indicate the non-oxidative glycolysis (NOG) pathway, which converts sugar phosphate to the acetyl-phosphate or further acetyl-CoA in a stoichiometry amount. The green arrows indicate the reverse glyoxylate shunt (rGS), leading to two acetyl-CoA from one pyruvate. The blue arrows indicate the malyl-CoA-glycerate (MCG) pathway, which net converts one phosphoenolpyruvate (PEP) to two acetyl-CoA. The orange arrows indicate the threonine bypass, which is able to convert one PEP into two acetyl-CoA. Redox equivalents and energy requirements of each reaction are not shown in this scheme. Abbreviations: G6P, glucose-6-phosphate; F6P, fructose-6-phosphate; F1,6P, fructose-1,6-bisphosphate; DHAP, dihydroxyacetone phosphate; G3P, glyceraldehyde 3-phosphate; 1,3BPG, 1,3-bisphosphoglycerate; 3PG, 3-phosphoglycerate; 2PG, 2-phosphoglycerate; PEP, phosphoenolpyruvate; X5P, xylulose-5-phosphate; E4P, erythrose-4-phosphate; S7P, sedoheptulose-7-phosphate; R5P, ribose-5-phosphate; Ru5P, ribulose-5-phosphate.
